Reaction: L-proline [side 1] + Na(+) [side 2] + L-glutamate [side 2] = L-proline [side 2] + Na(+) [side 1] + L-glutamate [side 1]
Mass and charge balanced. Transport between compartments.

The same reaction in each source database:
- BiGG: L-Glutamate [cytosol] + Sodium [cytosol] + L-Proline [extracellular] = L-Proline [cytosol] + L-Glutamate [extracellular] + Sodium [extracellular]
- VMH: Sodium [extracellular] + L-glutamate [extracellular] + L-proline [cytosol] => Sodium [cytosol] + L-glutamate [cytosol] + L-proline [extracellular]

Names: Glutamate intake by system ASCT-1 transporter

Source identifiers: BiGG GLUPROASCT1, VMH GLUPROASCT1
MetaNetX MNXR100286
